EC 5.4.99.B38: pre-tRNA pseudouridine35 synthase (BRENDA)
Reaction: pre-tRNATyr(GUA) uridine35 = pre-tRNATyr(GUA) pseudouridine35
Class: Isomerases > Intramolecular transferases > Transferring other groups
Synonyms: aPus7, H/ACA Sso1 sRNP, pre-tRNATyr:PSI35-synthase

Protein in Saccharolobus solfataricus: studied in [Muller 2009]
Natural substrates and products in Saccharolobus solfataricus: pre-tRNATyr(GUA) uridine35 -> pre-tRNATyr(GUA) pseudouridine35 (Sulfolobus solfataricus pre-tRNATyr(GUA). No pseudouridylation in mutant pre-tRNATyr(GUA) uridine35 with a U to C mutation at position 35. No pseudouridine formation is detected in the heterologous Pyrococcus abyssi tRNATyr(GUA), which is naturally synthesized without intron) [Muller 2009]
Temperature optimum in Saccharolobus solfataricus: 65 °C (assay at) [Muller 2009]
Cloning in Saccharolobus solfataricus: wild-type and A36F mutant enzymes are produced in Escherichia coli as His6-tagged protein fusions [Muller 2009]
Purification in Saccharolobus solfataricus: wild-type and A36F mutant enzymes produced in Escherichia coli as His6-tagged protein fusions [Muller 2009]
Names used in Saccharolobus solfataricus: aPus7 [Muller 2009]; H/ACA Sso1 sRNP [Muller 2009]; pre-tRNATyr:PSI35-synthase [Muller 2009]

References:
[Muller 2009] Muller, S.; Urban, A.; Hecker, A.; Leclerc, F.; Branlant, C.; Motorin, Y. Deficiency of the tRNATyr:Psi35-synthase aPus7 in Archaea of the Sulfolobales order might be rescued by the H/ACA sRNA-guided machinery (2009), Nucleic Acids Res., 37, 1308-1322.